conserved hypothetical protein (PA4692)

Organism: Pseudomonas aeruginosa PAO1
Location: Unknown
General function: oxidation-reduction process
Specific function: electron carrier activity, oxidoreductase activity, acting on a sulfur group of donors

Gene Ontology
Function: electron carrier activity; oxidoreductase activity, acting on a sulfur group of donors
Process: oxidation-reduction process